# ZBTB7C
Organism: Homo sapiens
Identifier: A1YPR0
Protein name: Zinc finger and BTB domain-containing protein 7C

Regulation collected from pathway and interaction resources:
hsa-miR-26a-5p targets the mRNA of ZBTB7C [miRTarBase; PMID 37562773]

Intercellular roles and location: intracellular